Pathway figure: The hybrid pathway for nicotine degradation in A
Paper: Green route to synthesis of valuable chemical 6-hydroxynicotine from nicotine in tobacco wastes using genetically engineered Agrobacterium tumefaciens S33. Wenjun Yu, et al. Biotechnol Biofuels. 2017;10:288. PMC5713474, F1

Caption: The hybrid pathway for nicotine degradation in A. tumefaciens S33 (a) and its nicotine-degrading gene cluster (b). NdhAB, nicotine dehydrogenase; Paz, pseudoazurin; Hno, 6-hydroxynicotine oxidase; Pno, 6-hydroxypseudooxynicotine oxidase; Ald, putative aldehyde dehydrogenase; Hsh, 6-hydroxy-3-succinoylpyridine hydroxylase; Hpo, 2,5-dihydroxypyridine dioxygenase; Nfo, N-formylmaleamate deformylase; Ami, maleamate amidohydrolase (amidase); Iso, maleate cis/trans-isomerase. The red cross in panel a indicates that the pathway has been blocked by disabling the enzyme Hno; the black cross in panel b shows our strategy of disrupting the hno gene
